Relations of Homo sapiens RAB39B in Comparative Toxicogenomics Database, through Pathway Commons
Gene-to-gene relations here were derived automatically, often by joining two papers through a shared chemical. They need not mean that one gene acts on the other.

RAB39B has its expression controlled by NOG [PMID 27188386].
RAB39B is affected by 2,2',4,4'-Tetrabromodiphenyl ether [PMID 19095052]; Copper [PMID 20971185]; N(alpha)-methyl-L-tryptophan [PMID 31054353]; N-methyl-4-phenylpyridinium [PMID 24810058]; S-(1,2-dichlorovinyl)-L-cysteine [PMID 33725128]; Vincristine [PMID 23649840]; aflatoxin B1 [PMID 27153756]; all-trans-retinoic acid [PMID 21934132]; amiodarone [PMID 19774075]; benzo[a]pyrene [PMID 27901495]; benzo[e]pyrene [PMID 30157460]; bisphenol A [PMID 20170705, 27156127]; butanal [PMID 26079696]; capsaicin [PMID 36044967]; copper(II) sulfate [PMID 19549813]; dorsomorphin [PMID 27188386]; ethyl methanesulfonate [PMID 23649840]; formaldehyde [PMID 23649840]; methapyrilene [PMID 30157460]; methyl methanesulfonate [PMID 23649840]; methylmercury chloride [PMID 28001369]; methylparaben [PMID 31745603]; nickel atom [PMID 24768652, 25583101]; octadecanoic acid [PMID 32347412]; silicon dioxide [PMID 25895662].
RAB39B is affected by sodium arsenite [PMID 34032870]; sunitinib [PMID 31533062]; trichostatin A [PMID 24935251, 26272509, 27188386]; triclosan [PMID 30510588]; urethane [PMID 28818685]; valproic acid [PMID 23179753, 24935251, 29154799].
RAB39B is in a complex with ESR1.